ABC-type guanine transporter
EC 7.6.2.6
Class: Translocases > Catalysing the translocation of other compounds > Linked to the hydrolysis of a nucleoside triphosphate
Systematic name: ATP phosphohydrolase (ABC-type, guanine-importing)
Also called: guanine-transporting ATPase; white (gene name); brown (gene name)

Reaction
  ATP + H2O + guanine[side 1] = ADP + phosphate + guanine[side 2]

Substrates
  ATP; H2O; guanine[side 1]

Products
  ADP; phosphate; guanine[side 2]

Comment
  An ATP-binding cassette (ABC) type transporter found in insects that transports guanine and other purines into pigment granules in the eye, where they are converted to pteridine pigments. The transporter is a hererodimer composed of two different peptides, each containing one membrane-spanning and one cytoplasmic ATP-binding domain. In Drosophila, this transporter is encoded by the white and brown genes.

History
  EC 7.6.2.6 created 2000 as EC 3.6.3.37, transferred 2018 to EC 7.6.2.6

References
  Sullivan DT et al. Purine transport by malpighian tubules of pteridine-deficient eye color mutants of Drosophila melanogaster. Biochem Genet 17:565-73 (1979) PMID:117796
  Dreesen TD et al. The brown protein of Drosophila melanogaster is similar to the white protein and to components of active transport complexes. Mol Cell Biol 8:5206-15 (1988) PMID:3149712
  Tearle RG et al. Cloning and characterization of the scarlet gene of Drosophila melanogaster. Genetics 122:595-606 (1989) PMID:2503416
  Griffiths et al. The Transporter Factsbook, Academic Press, San Diego, 1998
  Mackenzie SM et al. Mutations in the white gene of Drosophila melanogaster affecting ABC transporters that determine eye colouration. Biochim Biophys Acta 1419:173-85 (1999) PMID:10407069
